Pathway figure: Many anticancer agents mediate tumour cell killing though activation of the BCL-2-regulated apoptotic pathway
Paper: The BCL-2 protein family, BH3-mimetics and cancer therapy. A R D Delbridge, et al. Cell Death Differ. 2015 Jul;22(7):1071-1080. PMC4572872, Figure 2
Possible Homo sapiens genes, matched automatically to the figure's text: BMF, BAD, BAX

Caption: Many anticancer agents mediate tumour cell killing though activation of the BCL-2-regulated apoptotic pathway. BH3-only proteins are activated transcriptionally and/or posttranscriptionally in a cytotoxic stimulus-specific manner by many anticancer agents, often with 2–3 members cooperating to induce apoptosis. BH3-mimetic compounds bind directly to and block the BCL-2 pro-survival proteins and thereby elicit apoptosis even in cells lacking upstream activators of BH3-only proteins, such as the tumour-suppressor p53, which is critical for transcriptional induction of Puma and Noxa
